Automatic matches of the figure's words to Homo sapiens gene names (unchecked): RPE, SIRT2, PRLR, PRL

Caption: Schematic depiction of the antiapoptotic conditions including the PRL signaling pathway in young RPE versus the proapoptotic conditions in aging RPE. Young RPE cells express PRL and its receptor (PRLR) that (1) signal for the synthesis of reduced glutathione (GSH) that transforms two molecules of hydrogen peroxide (H2O2) into water and (2) induces the transcription of catalase, which also processes H2O2 into water; both of these processes limit ROS levels. This antioxidant pathway is more prominent than the pro-oxidant pathway comprised by the TRPM2-mediated intracellular Ca2+ rise induced by the metabolite 2′O-acetyl-ADP-ribose (O-Ac-ADPR) that results from the deacetylation (removal of Ac group) of various substrates by SIRT2. The viability of RPE is therefore not jeopardized. In contrast, in aged RPE cells, the PRL signaling pathway is blunted. Therefore, the pro-oxidant pathway predominates over the antioxidant one. High levels of ROS, illustrated by increased H2O2, promote the up-regulation of SIRT2 which, in turn, activates TRPM2 by producing O-Ac-ADPR. The subsequent sustained rise in intracellular Ca2+ levels can depolarize mitochondria (), which causes apoptosis. RPE from PRLR null (−/−) mice emphasizes these features.
Paper: Prolactin protects retinal pigment epithelium by inhibiting sirtuin 2-dependent cell death. Rodrigo Meléndez García, et al. EBioMedicine. 2016 May;7:35-49. PMC4909382, F7
Pathway figure: Schematic depiction of the antiapoptotic conditions including the PRL signaling pathway in young RPE versus the proapoptotic conditions in aging RPE
